Organism: Homo sapiens
Source: CORUM
Cell line: HEK-293 cells
Purification: x-ray crystallography
Reference: PMID 19892943

Subunits (3):
- CAB39 (calcium binding protein 39): Calcium-binding protein 39; 1 copies
- STK11 (serine/threonine kinase 11): Serine/threonine-protein kinase STK11; 1 copies
- STRADA (STE20 related adaptor alpha): STE20-related kinase adapter protein alpha; 1 copies

Complex: LKB1-STRAD-MO25 complex
LKB1 activity is regulated by the pseudokinase STRAD-alpha and the scaffolding protein MO25-alpha, through an unknown, phosphorylation-independent, mechanism. The core heterotrimeric LKB1-STRAD-alpha-MO25-alpha complex, reveals an unusual allosteric mechanism of LKB1 activation.
Functions: protein phosphorylation
Disease: Loss-of-function mutations in the tumor suppressor LKB1 cause the rare inherited disease Peutz-Jeghers syndrome (PJS) in humans and are associated with various sporadic cancers, in particular non–small cell lung cancer (OMIM: 175200).
